Protoporphyrin-IX biosynthesis in Escherichia coli O45:K1 (strain S88 / ExPEC)

Class: Porphyrin-containing compound metabolism

Sub-pathway: 5-aminolevulinate from L-glutamyl-tRNA(Glu)
Step 1 of 2: Glutamyl-tRNA reductase, gene hemA (ECS88_1278), UniProt B7MKB2, EC 1.2.1.70
  (S)-4-amino-5-oxopentanoate + tRNA(Glu) + NADP(+) = L-glutamyl-tRNA(Glu) + NADPH + H(+) [RHEA:12344]
  Evidence for the pathway: by sequence model
Step 2 of 2: Glutamate-1-semialdehyde 2,1-aminomutase, gene hemL (ECS88_0165), UniProt B7MBD7, EC 5.4.3.8
  (S)-4-amino-5-oxopentanoate = 5-aminolevulinate [RHEA:14265]
  Cofactors: pyridoxal 5'-phosphate
  Location: Cytoplasm
  Evidence for the pathway: by sequence model

Sub-pathway: coproporphyrinogen-III from 5-aminolevulinate
Step 2 of 4: Porphobilinogen deaminase, gene hemC (ECS88_4227), UniProt B7MH66, EC 2.5.1.61
  4 porphobilinogen + H2O = hydroxymethylbilane + 4 NH4(+) [RHEA:13185]
  Cofactors: dipyrromethane
  Function: Tetrapolymerization of the monopyrrole PBG into the hydroxymethylbilane pre-uroporphyrinogen in several discrete steps.
  Evidence for the pathway: by sequence model
Step 4 of 4: Uroporphyrinogen decarboxylase, gene hemE (ECS88_4458), UniProt B7MIY3, EC 4.1.1.37
  uroporphyrinogen III + 4 H(+) = coproporphyrinogen III + 4 CO2 [RHEA:19865]
  Location: Cytoplasm
  Function: Catalyzes the decarboxylation of four acetate groups of uroporphyrinogen-III to yield coproporphyrinogen-III.
  Evidence for the pathway: by sequence model

Sub-pathway: protoporphyrinogen-IX from coproporphyrinogen-III (O2 route)
Step 1 of 1: Oxygen-dependent coproporphyrinogen-III oxidase, gene hemF (ECS88_2624), UniProt B7MHT7, EC 1.3.3.3
  coproporphyrinogen III + O2 + 2 H(+) = protoporphyrinogen IX + 2 CO2 + 2 H2O [RHEA:18257]
  Cofactors: Mn(2+)
  Location: Cytoplasm
  Function: Involved in the heme biosynthesis. Catalyzes the aerobic oxidative decarboxylation of propionate groups of rings A and B of coproporphyrinogen-III to yield the vinyl groups in protoporphyrinogen-IX.
  Evidence for the pathway: by sequence model
